adenosine
Organism: Homo sapiens
Source: HGNC, functional category of intercellular communication
Parent category: receptor

Members (4):
1. ADORA1, ADORA2A, ADORA2B, ADORA3